Kinase: Map3k14 (mitogen-activated protein kinase kinase kinase 14)
Species: Rattus norvegicus
Database: PhosphoSitePlus kinase-substrate dataset
Notation: residue and position, then seven residues on each side, with modifiable residues in lower case

Substrates (2):
- Ezr (ezrin): T567 QGRDKYKtLRQIRQG in ERM_C (in vivo and in vitro, human kinase)
- Msn (moesin): T558 LGRDKYKtLRQIRQG in ERM_C (in vitro, human kinase)
